VWC2L: pathway-derived functional interactions
Reactome functional interaction network. Organism: Homo sapiens.

- VWC2L is acted on by [expression control] REST.